Organism: Photobacterium profundum (strain SS9)

Sub-pathway: N-acetyl-alpha-D-glucosamine 1-phosphate from alpha-D-glucosamine 6-phosphate (route II)
Step 2 of 2: Bifunctional protein GlmU, gene glmU (PBPRA3601), UniProt Q6LLH1, EC 2.7.7.23, 2.3.1.157
  alpha-D-glucosamine 1-phosphate + acetyl-CoA = N-acetyl-alpha-D-glucosamine 1-phosphate + CoA + H(+) [RHEA:13725]
  N-acetyl-alpha-D-glucosamine 1-phosphate + UTP + H(+) = UDP-N-acetyl-alpha-D-glucosamine + diphosphate [RHEA:13509]
  Cofactors: Mg(2+)
  Location: Cytoplasm
  Function: Catalyzes the last two sequential reactions in the de novo biosynthetic pathway for UDP-N-acetylglucosamine (UDP-GlcNAc). The C-terminal domain catalyzes the transfer of acetyl group from acetyl coenzyme A to glucosamine-1-phosphate (GlcN-1-P) to produce N-acetylglucosamine-1-phosphate (GlcNAc-1-P), which is converted into UDP-GlcNAc by the transfer of uridine 5-monophosphate (from uridine 5-triphosphate), a reaction catalyzed by the N-terminal domain.
  Evidence for the pathway: by sequence model

Sub-pathway: UDP-N-acetyl-alpha-D-glucosamine from N-acetyl-alpha-D-glucosamine 1-phosphate
Step 1 of 1: Bifunctional protein GlmU, gene glmU (PBPRA3601), UniProt Q6LLH1, EC 2.7.7.23, 2.3.1.157
  alpha-D-glucosamine 1-phosphate + acetyl-CoA = N-acetyl-alpha-D-glucosamine 1-phosphate + CoA + H(+) [RHEA:13725]
  N-acetyl-alpha-D-glucosamine 1-phosphate + UTP + H(+) = UDP-N-acetyl-alpha-D-glucosamine + diphosphate [RHEA:13509]
  Cofactors: Mg(2+)
  Location: Cytoplasm
  Function: Catalyzes the last two sequential reactions in the de novo biosynthetic pathway for UDP-N-acetylglucosamine (UDP-GlcNAc). The C-terminal domain catalyzes the transfer of acetyl group from acetyl coenzyme A to glucosamine-1-phosphate (GlcN-1-P) to produce N-acetylglucosamine-1-phosphate (GlcNAc-1-P), which is converted into UDP-GlcNAc by the transfer of uridine 5-monophosphate (from uridine 5-triphosphate), a reaction catalyzed by the N-terminal domain.
  Evidence for the pathway: by sequence model

Pathway: UDP-N-acetyl-alpha-D-glucosamine biosynthesis (nucleotide-sugar biosynthesis) in Photobacterium profundum (strain SS9).
